# SEPTIN7
Organism: Homo sapiens

Complexes listed under this subunit:
SEPT6/SEPT7: SEPTIN6, SEPTIN7 [SIGNOR]
SEPTIN7 x2, SEPTIN3 x2 [PDB; PDB:6uqq]
SEPTIN7 x2, SEPTIN14 x2 [PDB; PDB:8sjj]
SEPTIN7 x2 [PDB; PDB:3t5d, PDB:3tw4, PDB:6n0b, PDB:6n12]
MAPK6-MAPKAPK5-SEPT7 complex: SEPTIN7, MAPK6, MAPKAPK5 [CORUM; PMID 22508986]
Septin complex: SEPTIN2, SEPTIN7, SEPTIN8, SEPTIN11, SEPTIN9 [CORUM, Compleat; PMID 15485874]
HT_DM_Cluster111: SEPTIN6, SEPTIN2, SEPTIN7, SEPTIN14, SEPTIN8, SEPTIN11, SEPTIN10 [Compleat; PMID 22036573]
HT_SC_Cluster60: SEPTIN4, SEPTIN2, SEPTIN7, KYAT1, KYAT3, SEPTIN14, SEPTIN12, SEPTIN1, SEPTIN5, SEPTIN10, SEPTIN3, SEPTIN9 [Compleat]
Septin complex, octamer variant, SEPT2-SEPT6-SEPT-7-SEPT9: SEPTIN6 x2, SEPTIN2 x2, SEPTIN7 x2, SEPTIN9 x2 [ComplexPortal; PMID 33039354, 36562751, 36127729, 35309913, 14755292; PDB:7M6J]
Septin complex, octamer variant, SEPT2-SEPT6-SEPT-7-SEPT3: SEPTIN6 x2, SEPTIN2 x2, SEPTIN7 x2, SEPTIN3 x2 [ComplexPortal; PMID 33039354, 36562751, 36127729, 14755292, 33185030; PDB:7M6J]
Septin complex, hexamer variant, SEPT2-SEPT6-SEPT-7: SEPTIN6 x2, SEPTIN2 x2, SEPTIN7 x2 [ComplexPortal, PDB; PMID 33039354, 36562751, 36127729, 35309913, 14755292, 22314400; PDB:7m6j, PDB:2qag, PDB:7M6J]